Relations of Homo sapiens LINC00293 in Comparative Toxicogenomics Database, through Pathway Commons

LINC00293 is affected by bisphenol A [PMID 31601247].